Malonyl-CoA biosynthesis in Actinobacillus pleuropneumoniae serotype 3 (strain JL03)

Class: Lipid metabolism

Sub-pathway: malonyl-CoA from acetyl-CoA
Step 1 of 1: Acetyl-coenzyme A carboxylase carboxyl transferase subunit alpha, gene accA (APJL_1511), UniProt B0BR78, EC 2.1.3.15
  N(6)-carboxybiotinyl-L-lysyl-[protein] + acetyl-CoA = N(6)-biotinyl-L-lysyl-[protein] + malonyl-CoA [RHEA:54728]
  Location: Cytoplasm
  Function: Component of the acetyl coenzyme A carboxylase (ACC) complex. First, biotin carboxylase catalyzes the carboxylation of biotin on its carrier protein (BCCP) and then the CO(2) group is transferred by the carboxyltransferase to acetyl-CoA to form malonyl-CoA.
  Evidence for the pathway: by sequence model
Step 1 of 1: Acetyl-coenzyme A carboxylase carboxyl transferase subunit beta, gene accD (APJL_0626), UniProt B0BNR1, EC 2.1.3.15
  N(6)-carboxybiotinyl-L-lysyl-[protein] + acetyl-CoA = N(6)-biotinyl-L-lysyl-[protein] + malonyl-CoA [RHEA:54728]
  Cofactors: Zn(2+)
  Location: Cytoplasm
  Function: Component of the acetyl coenzyme A carboxylase (ACC) complex. Biotin carboxylase (BC) catalyzes the carboxylation of biotin on its carrier protein (BCCP) and then the CO(2) group is transferred by the transcarboxylase to acetyl-CoA to form malonyl-CoA.
  Evidence for the pathway: by sequence model
